Pathway figure: EGF decreases free fatty acid (FFA) biosynthesis transcripts
Paper: EGFR regulation of epidermal barrier function. Quynh T. Tran, et al. Physiol Genomics. 2012 Apr 15;44(8):455-469. PMC3339861, F4
Candidate Homo sapiens genes, from OCR of the figure and alias matching: OLAH, FASN, EGF, HSD17B12, TECR

Caption: EGF decreases free fatty acid (FFA) biosynthesis transcripts. A: FFA synthesis and elongation. This pathway is an abbreviated form of the KEGG pathway for FFA synthesis combined with 1 cycle through the 4 enzymes that catalyze the 4 consecutive reactions of fatty acid elongation (). The pathway was drawn using ChemBioDraw Ultra 12.0 (CambridgeSoft, Cambridge, MA). Initial fatty acid synthesis, catalyzed by FASN occurs in the cytosol; elongation occurs in the ER. The initial step of elongation is catalyzed by the ELOVL family of enzymes and is also the rate-limiting step (). The majority of the fatty acids present in the epidermal barrier are elongated by ELOVL3 and 6. ELOVL1 and ELOVL4 catalyze the elongation of the very long chain fatty acid present in the ceramides of the epidermal barrier (). Additionally, FA2H (not shown in this figure) hydroxylates FFA to form 2-OH FFA. These 2-OH FFA are part of the pool of FFA that are acylated to sphingoid bases to form ceramides as discussed in . Ceramides containing 2-OH FFA include Cer7(AH), Cer6(AP), and Cer5(AS) and are critical for proper formation of the epidermal barrier (). KS, keto acylsynthase, and ACP, acyl carrier protein, are domains of fatty acid synthase. EGF relative fold changes determined by qRT-PCR are shown. *Effects of EGF are significant by Student's t-test (P < 0.05). B: qRT-PCR analysis of transcripts encoding for enzymes involved in FFA biosynthesis (n = 3–4). Results are expressed relative to values obtained in samples grown to 50% confluent cell density without EGF following normalization to values of TUBA1C. †Comparison between the untreated samples (confluent cell density effect). *Comparison between control and EGF at 100% confluent cell density. All bars indicate means ± SD. Student's t-test with Ŝidák-Bonferroni correction was used to evaluate statistical significance. ††P < 0.01, †††P < 0.001, *P < 0.0253 (Ŝidák-Bonferroni correction P value cut off), **P < 0.01, ***P < 0.001.
